Relations of Homo sapiens PADI6 in Comparative Toxicogenomics Database, through Pathway Commons
Pathway Commons computed the links between genes from records about chemicals. Many just mean that two genes share a chemical or a treatment in the cited papers.

PADI6 is affected by Aflatoxin B2 alpha [PMID 30157460]; CGP 52608 [PMID 28238834]; aflatoxin B1 [PMID 30157460]; aristolochic acid A [PMID 33212167]; benzo[a]pyrene [PMID 27901495, 30157460]; bisphenol A [PMID 31601247]; fulvestrant [PMID 31601247].
PADI6 is in a complex with RORA.